Automatic matches of the figure's words to Homo sapiens gene names (unchecked): STAT2, RHO, MTOR, EPO, FLT3, TRAF2, TRAF3, GRB2, MAP3K14, BIRC3, BIRC2, PTPN11

Caption: ( A) Signal transduction pathways; ( B). Cytokine immune signaling pathways. The figures are retrieved from Reactome pathway analyzer using PTGs.
Paper: Identifying potential drug targets and candidate drugs for COVID-19: biological networks and structural modeling approaches. Gurudeeban Selvaraj, et al. F1000Res. 2021;10:Chem Inf Sci-127. PMC8080978, F5
Pathway figure: Pathways enrichment of Walktrap modules
